Poly(ribitol phosphate) teichoic acid biosynthesis in Streptococcus pneumoniae (strain ATCC 700669 / Spain 23F-1)

Class: Cell wall biogenesis

Member: Ribitol-5-phosphate cytidylyltransferase, gene tarI (SPN23F11650), UniProt B8ZJT5, EC 2.7.7.40
  D-ribitol 5-phosphate + CTP + H(+) = CDP-L-ribitol + diphosphate [RHEA:12456]
  Evidence for the pathway: by sequence model
